(Gal)1 (GalNAc)1 (Glc)1 (Cer)1
KEGG glycan G08253

[Properties]
- Mass: 527.5 (Cer)
- Composition: (Gal)1 (GalNAc)1 (Glc)1 (Cer)1

[Cross-references]
- CCSD
- GlyTouCan: G90827ZO
- JCGGDB: JCGG-STR002165
